Regulator: HSF1
Species: Saccharomyces cerevisiae S288C
Database: Saccharomyces Genome Database
Regulator gene: YGL073W, stress-responsive transcription factor HSF1

Activated targets (2):
- HSC82 (YMR186W), Hsp90 family chaperone HSC82: cellular response to heat
- HSP82 (YPL240C), Hsp90 family chaperone HSP82: cellular response to heat
